Characterised fungal biosynthetic genes: aspochalasins (FunBGCs)

Organism: Aspergillus flavipes KLA03

Genes, in cluster order
- aspoC: alpha/beta hydrolase FfsE AspoC

References: PMID 35017571